Utility of metabolomics as a tool to inform maize biology
The utility of metabolomics as a tool to inform maize biology. David B. Medeiros, et al. Plant Commun. 2021 Jul 12;2(4):100187. PMC8299083, F1

C4 metabolism model in maize(A) NADP-ME decarboxylation pathway. The first step in the C4 cycle is the assimilation of CO2 into oxaloacetate (OAA) by phosphoenolpyruvate carboxylase (PEPC). In the NADP-ME cycle, OAA is imported into the chloroplasts of mesophyll cells (MCs) and reduced to malate. Malate diffuses along its concentration gradient into the bundle sheath cells (BSCs), where it is imported into the chloroplasts and decarboxylated by NADP-ME. This reaction yields one molecule each of CO2, reduced NADP (NADPH), and pyruvate. CO2 is assimilated by ribulose-1,5-bisphosphate carboxylase-oxygenase (Rubisco), yielding two molecules of 3-phosphoglyceric acid (3PGA) that can enter the CBC in either the BSCs or the MCs. The latter requires the shuttling of 3PGA and triose phosphate (TrioseP) between the BSCs and MCs. Pyruvate is exported from the BSCs to MCs and taken up into the chloroplasts, where it is converted to phosphoenolpyruvate (PEP) by PPDK. This reaction consumes adenosine triphosphate (ATP) and phosphate (Pi) and releases one molecule of adenosine monophosphate (AMP) and pyrophosphate (PPi). PEP is exported from the chloroplast and can enter a new cycle of the CO2 shuttle.(B) NADP-ME as the main decarboxylation pathway in combination with the NAD-ME and PEPCK pathways. The NAD-ME pathway involves the conversion of OAA into aspartate by aspartate aminotransferase (AspAT) in the MCs; it enters the BSCs and moves from there into the mitochondria. Aspartate is converted to OAA by AspAT and then reduced to malate by NAD-dependent malate dehydrogenase (NAD-MDH). Malate is oxidatively decarboxylated by mitochondrial NAD-ME, releasing reduced nicotinamide adenine dinucleotide (NADH), pyruvate, and CO2. CO2 enters the CBC as in the NADP-ME pathway, and pyruvate is converted into alanine in the cytosol by alanine aminotransferase (AlaAT). Alanine is exported to the MCs and deaminated to pyruvate by cytosolic AlaAT, and pyruvate is then used to regenerate the initial acceptor PEP, as in the NADP-ME cycle. The PEPCK cycle exhibits components of both the NADP-ME and NAD-ME cycles, but it has additional steps for decarboxylation and regeneration of the acceptor. In this cycle, part of the OAA from the initial CO2 assimilation by PEPC in the MCs is converted to aspartate, which is transferred to the BSCs. Aspartate is deaminated to OAA via cytosolic AspAT and subsequently decarboxylated by PEPCK in a reaction that consumes ATP. The products of this reaction are PEP and CO2. CO2 is assimilated by Rubisco as in the NADP-ME cycle, and PEP returns to the MCs as an initial acceptor.Abbreviations: ADP, adenosine diphosphate; CA, carbonic anhydrase; GAPDH, glyceraldehyde phosphate dehydrogenase; HCO3, bicarbonate; NADP-MDH, NADP-dependent malate dehydrogenase; RuBP, ribulose 1,5-bisphosphate.
